Regulator: PRRX1
Type: protein
Organism: Homo sapiens
Identifier: P54821
Protein name: Paired mesoderm homeobox protein 1

Targets:
1. PRRX1 up-regulates SRF by binding. PMID 9334314
2. PRRX1 down-regulates the activity of MAF by binding. PMID 11036080
3. PRRX1 down-regulates the activity of MAFB by binding. PMID 11036080
4. PRRX1 down-regulates the activity of MAFF by binding. PMID 11036080
5. PRRX1 down-regulates the activity of MAFG by binding. PMID 11036080
6. PRRX1 down-regulates the activity of MAFK by binding. PMID 11036080